# SCF(COI1) ubiquitin ligase complex, variant CUL2-RBX1B-ASK12
Organism: Arabidopsis thaliana
Complex Portal accession: CPX-1505
Also called: CRL1 complex; Cullin-RING Ligase 1 complex; Cullin-RING ubiquitin Ligase 1 complex; Cullin-Really Interesting New Gene E3 Ligase 1; Cullin-RING E3 ubiquitin ligase 1; SCF-COI1 ubiquitin-ligase complex
Assembly: Heterotetramer

SCF(COI1) is a member of the SCF (Skp1-Cullin-F-box) E3 ubiquitin ligase family, which catalyse the last step of ubiquitination cascade, promoting transfer of ubiquitin from an E2 enzyme to form a covalent bond with a substrate lysine. It perceives jasmonate signal and degrades Jasmonate ZIM Domain (JAZ) proteins, which repress the transcription factor MYC2 (Q39204) that binds to cis-acting elements of jasmonate response genes.

Properties: CUL2 is rigid and elongated and functions as a scaffold in the complex. ASK12 binds to the N-terminal Cullin repeat region 1 of CUL2 (CR1) and acts as an adapter recruiting the F-box protein COI1 which binds jasmonate and the substrate JAZ proteins. RBX1B binds to the C-terminal cullin-homology domain of CUL2 (CH) and recruits the E2 enzyme. N-terminal tri-helical F-box motif of COI1 binds to ASK12 via its C-terminal horseshoe-shaped solenoid domain formed by 18 tandem leucine-rich repeats (LRR). The top surface of the COI1 LRR domain has three long intra-repeat loops (loop-2, loop-12 and loop-14) that are involved in hormone and polypeptide substrate binding. The short Glu200-Val220 sequence of JAZ family protein TIFY10A (Q9LMA8) functions as the JAZ1 degron. Inositol pentakisphosphate functions as a cofactor of COI1 and potentiates jasmonate perception by the complex.

Gene Ontology: SCF ubiquitin ligase complex (GO:0019005); jasmonic acid mediated signaling pathway (GO:0009867); response to jasmonic acid (GO:0009753)

Components:
jasmonates (CHEBI:24937), 1 copy
zinc(2+) (CHEBI:29105), 3 copies
COI1 (Coronatine-insensitive protein 1, UniProt O04197), 1 copy
ASK12 (SKP1-like protein 12, UniProt O65674), 1 copy
RBX1B (RING-box protein 1b, UniProt Q9M2B0), 1 copy
CUL2 (Cullin-2, UniProt Q9SRZ0), 1 copy

EC: 2.3.2.27
Evidence: biological system reconstruction evidence based on inference from background scientific knowledge used in manual assertion (ECO:0005547)
References: PMID 21554755, PMID 20927106